Data on one enzyme class from the literature (BRENDA)
Reaction: (1S,3R,4S)-3,4-dihydroxycyclohexane-1-carboxylate + NAD+ = (1S,4S)-4-hydroxy-3-oxocyclohexane-1-carboxylate + NADH + H+

Whiting, G.C.; Coggins, R.A. A new nicotinamide-adenine dinucleotide-dependent hydroaromatic dehydrogenase of Lactobacillus plantarum and its role in formation of (-)t-3,t-4-dihydrocyclohexane-c-1carboxylate (1974), Biochem. J., 141, 35-42.
Organisms: Lactiplantibacillus plantarum
Natural substrates and products: (1S,3R,4S)-3,4-dihydroxycyclohexane-1-carboxylate + NAD+ <=> (1S,4S)-4-hydroxy-3-oxocyclohexane-1-carboxylate + NADH
Substrates and products: (+)t-3,t-4-dihydroxycyclohexanecarboxylate + NAD+ <=> 4-hydroxy-3-oxocyclohexanecarboxylate + NADH + H+; (+-)t-3,t-4-dihydroxycyclohexane-c-1-carboxylate + NAD+ -> (+-)t-4-hydroxy-3-oxocyclohexane-1-carboxylate + NADH; (-)-dihydroshikimate + NAD+ -> ? + NADH; (-)-quinate + NAD+ <=> 3-dehydroquinate + NADH + H+; (-)-shikimate + NAD+ <=> (-)-3-dehydroshikimate + NADH + H+ (more rapidly oxidized than other acids); (-)t-3,t-4-dihydroxycyclohexanecarboxylate + NAD+ <=> 4-hydroxy-3-oxocyclohexanecarboxylate + NADH + H+
Cofactors: NAD+ (can not be replaced by NADP+)
KM: 0.26 mM for NAD+ (with (-)-shikimate); 0.34 mM for NAD+ (with (+-)t-3,t-4-dihydroxycyclohexanecarboxylate and (-)-dihydroshikimate); 0.36 mM for NAD+ (with (-)t-3,t-4-dihydroxycyclohexanecarboxylate); 0.45 mM for NAD+ (with (-)-quinate); 0.52 mM for (-)-Dihydroshikimate; 0.74 mM for (-)t-3,t-4-dihydroxycyclohexanecarboxylate; 0.75 mM for (-)-shikimate; 0.85 mM for (-)-quinate; 1.55 mM for (+-)t-3,t-4-dihydroxycyclohexanecarboxylate
Specific activity: 58.9 µmol/min/mg
Source tissue: cell culture
pH optimum: 7.2 (reductive direction); 10-10.1 (oxidative direction)
pH range: 6-8 (active within, reductive direction); 6.9-11.4 (active within, oxidative direction)
Purification: to homogeneity, chromatography techniques

Enzyme: EC 1.1.1.166: hydroxycyclohexanecarboxylate dehydrogenase.
Class: Oxidoreductases > Acting on the CH-OH group of donors > With NAD+ or NADP+ as acceptor
Synonyms: (-)t-3,t-4-dihydroxycyclohexane-c-1-carboxylate-NAD oxidoreductase, dihydroxycyclohexanecarboxylate dehydrogenase
KEGG pathways: Biosynthesis of secondary metabolites; Phenylalanine, tyrosine and tryptophan biosynthesis
MetaCyc pathways: quinate degradation II; shikimate degradation II